Flt4: innate immunity interactions
Curated in InnateDB. Organism: Mus musculus.

Flt4 interacts with Stat3 (physical association; Flt4 dna). chromatin immunoprecipitation assays, fibroblast, embryonic fibroblast cell line, PMID 19282476